Caption: Carbohydrate catabolism. The “classical” EMP, ED, and PP pathways, which have been found in phototrophic bacteria, are shown in (A), and aldol condensation reactions catalyzed by FBP aldolase in the EMP/gluconeogenic pathway and KDPG aldolase in the ED pathway are shown in (B). Abbreviation: EMP, Emden–Meyerhof–Parnas; ED, Entner–Doudoroff; KDPG, 2-keto-3-dehydro-6-phosphogluconate.
Paper: Carbon Metabolic Pathways in Phototrophic Bacteria and Their Broader Evolutionary Implications. Kuo-Hsiang Tang, et al. Front Microbiol. 2011;2:165. PMC3149686, Figure 5
Pathway figure: Carbohydrate catabolism
